A compound

## Properties
Formula: C10H17N6O12P3
Exact mass: 506.0117
Mol weight: 506.20

## Reactions
dZDP + ATP <=> this compound + ADP (R12853, EC 2.7.4.6)

## Pathways
Purine metabolism (map00230)

Name of this compound: dZTP
KEGG compound C22443
Also called: 2-Amino-2'-deoxyadenosine 5'-triphosphate

## Cross-references
PubChem: 497619802
